CASP9 (Homo sapiens): relations recorded in Comparative Toxicogenomics Database (part 2 of 2)
Gene-to-gene relations here were derived automatically, often by joining two papers through a shared chemical. They need not mean that one gene acts on the other.

CASP9 is affected by N,N-dimethylformamide [PMID 29984871]; N-(1,3-benzodioxol-5-ylmethyl)-2,6-dichlorobenzamide [PMID 25263579]; N-(p-amylcinnamoyl)anthranilic acid [PMID 35395232]; N-acetyl-L-cysteine [PMID 15496615, 16169029, 17309078, 17574045, 18594523, 19082730 and 35 more]; N-benzyloxycarbonyl-L-leucyl-L-leucyl-L-leucinal [PMID 15498850]; N-formyl-L-methionyl-L-leucyl-L-phenylalanine [PMID 20130848]; N-methyl-4-phenylpyridinium [PMID 18037221, 24875324, 25868679, 28442376, 31342299, 33127410 and 1 more]; N-methyl-N'-nitro-N-nitrosoguanidine [PMID 15589979, 16019050]; N-phenylthiourea [PMID 16447258]; N-phosphocreatine [PMID 37648050]; N-tosyl-L-phenylalanyl chloromethyl ketone [PMID 19679660]; NADP [PMID 22387748]; NORCANTHARIDIN [PMID 20040369, 21266192, 29193574, 34272796]; NS-398 [PMID 12414664]; Neferine [PMID 31207222, 31255669]; Nicotine [PMID 16949557, 18676776]; Niflumic acid [PMID 21067863]; Nutlin-3 [PMID 16014563, 20850924]; Obacunone [PMID 21333732, 25592883]; Panduratin A [PMID 16497706]; Parthenin [PMID 25196075]; Pendulone [PMID 35288263]; Pentoxifylline [PMID 20804743]; Platinum [PMID 25846798]; Polygodial [PMID 30935903].
CASP9 is affected by Polystyrenes [PMID 37084995]; Pramanicin [PMID 23441183]; Punicalagin [PMID 33720461]; Ranitidine [PMID 19723537]; Resveratrol [PMID 11406544, 12902349, 14749477, 15763656, 15827328, 16617056 and 31 more]; Rhein [PMID 31436023]; Riluzole [PMID 19528481]; Rosiglitazone [PMID 17506947, 27553674]; Ru360 [PMID 34717963]; S-(1,2-dichlorovinyl)-L-cysteine [PMID 15967204, 29129777]; SB 203580 [PMID 17237268, 17341418, 21420390, 22644961, 29159945, 30983163 and 1 more]; SM-164 [PMID 34523043]; Salinomycin [PMID 29331652, 30273566, 35914560]; Sanggenon C [PMID 28849234]; Selenium [PMID 17339365, 27920530, 34612572]; Senkirkine [PMID 29458164]; Sesamol [PMID 27270451]; Silver [PMID 23804405]; Suillin [PMID 19616521]; T-2 toxin [PMID 19524637, 29432840, 33508416, 35289972]; Tea [PMID 26800624]; Terfenadine [PMID 15288570, 16569656, 20570632]; Thiocarbamates [PMID 20209498, 29984871]; Thioctic Acid [PMID 16990509, 27544635]; Thymol [PMID 21640085].
CASP9 is affected by Tiron [PMID 15509775, 22002103, 22372875, 22915474]; Tomentosin [PMID 30917517, 35988885]; Trolox [PMID 17341418, 23711929]; U0126 [PMID 17341418, 27539140, 29962003, 33035517]; Verapamil [PMID 24373880]; Vitamin E [PMID 19244175, 35511042]; Xanthorrhizol [PMID 34664399]; Zinc deficiency [PMID 18593933, 29115570]; [6]-Shogaol [PMID 18384088]; acetochlor [PMID 25291404]; acetylsalicylic acid [PMID 11034327, 14753751, 15481331, 16199534, 16880202, 17644113]; acrolein [PMID 15843039, 17196791, 17320762, 19596284, 29902662, 29964147]; acrylamide [PMID 28159594, 32763439]; actinomycin D [PMID 17707539]; adenosine [PMID 11570579, 16469385]; aflatoxin B1 [PMID 22743290, 27017951, 30668976, 34396909]; alantolactone [PMID 22721982, 24252419]; alborixin [PMID 27378626]; alendronic acid; all-trans-acitretin [PMID 18624760]; all-trans-retinoic acid [PMID 15498508, 16166294, 16291826, 16568081, 16826196, 16829022 and 5 more]; aloxistatin [PMID 34523043]; alpha-mangostin [PMID 23954321, 24480042]; alpinumisoflavone [PMID 23850732]; alternariol [PMID 22542754].
CASP9 is affected by alvespimycin [PMID 19371599]; alvocidib [PMID 10896673, 12170773, 15634644]; amiloride [PMID 16059913]; aminoguanidine [PMID 19556603, 33930484]; amiodarone [PMID 19774075, 21292685]; amosite asbestos [PMID 12540492, 14766669, 16357363]; andrographolide [PMID 19097688, 24563380]; anthra[1,9-cd]pyrazol-6(2H)-one [PMID 15034932, 15501958, 15831436, 17341418, 21138480, 21165570 and 5 more]; anthraquinone [PMID 19686834]; antimycin A [PMID 32662599, 33512557]; apigenin [PMID 15486995, 19397994, 24070738]; arachidonic acid [PMID 19540902, 19720122]; arsenite(3-) [PMID 17553788, 20083129, 22387748]; artesunate [PMID 24704559]; astilbin [PMID 29471006]; atorvastatin [PMID 15705602, 16470222, 18172863, 18339080, 29630879]; atrazine [PMID 21333729, 22378314, 25929836, 26075868, 30084861]; auranofin [PMID 20542334]; azadirachtin A [PMID 20429769]; azadiradione [PMID 21381696]; azilsartan [PMID 29408668]; bafilomycin A1 [PMID 30240709]; beauvericin [PMID 29203277]; beclomethasone [PMID 11734450]; belinostat [PMID 18223231, 25537862].
CASP9 is affected by bendamustine [PMID 12948851]; benzene [PMID 19162166, 36306860]; benzene-1,2,4-triol [PMID 23776099]; benzo[a]pyrene [PMID 16041517, 21393351, 24239969, 27901495, 30659931, 34597721]; benzo[a]pyrene diol epoxide I [PMID 21983885]; benzo[e]pyrene [PMID 18586875, 19959636]; berberine [PMID 16505103, 26712469]; beta-carboline [PMID 35985368]; beta-ionone [PMID 36843289]; betulin [PMID 32190974]; betulinic acid [PMID 26772157, 29454615]; bis(2-chloroethyl) sulfide [PMID 12482751, 16738803, 16935404, 18161513, 20226831, 20435105 and 2 more]; bis(2-ethylhexyl) phthalate [PMID 22155658]; bisphenol A [PMID 17322771, 21277958, 25181051, 25461564, 27296223, 27539358 and 26 more]; bisphenol F [PMID 33916708, 36387888]; bleomycin A2 [PMID 26800624]; boric acid [PMID 34175401]; bortezomib [PMID 12893773, 15070698, 15173093, 15509775, 16024631, 16118318 and 26 more]; brucine [PMID 16443926, 21684292]; budesonide [PMID 11734450]; bufalin [PMID 27444971]; bupivacaine [PMID 20194319]; buprofezin [PMID 36287832]; bupropion [PMID 21354251]; buserelin [PMID 15965100].
CASP9 is affected by busulfan [PMID 20933509]; butein [PMID 35130734]; cadmium atom [PMID 19442655, 29115570]; cadmium dichloride [PMID 16264267, 16478757, 16597613, 16809017, 18629305, 18850067 and 14 more]; cadmium molecular entity [PMID 25684395]; caffeine [PMID 16522534, 16777994]; cajanol [PMID 20638373]; calciol [PMID 18628207]; calcitriol [PMID 20699664, 31628941, 35914560]; camptothecin [PMID 10896673, 15958570, 16263807, 19633536, 24823293, 30581319 and 2 more]; cannabidiol [PMID 30096889, 31349651, 31699976, 32060308, 33244087, 34302491 and 1 more]; cantharidic acid [PMID 29159945, 29345422, 31916385]; cantharidin [PMID 27113412]; capsaicin [PMID 19502594, 19699254, 19855437, 19939880, 20925121, 21647434 and 2 more]; carbidopa [PMID 34560070]; carboplatin [PMID 15576332, 15996812, 17404015]; carnosic acid [PMID 23239002, 26577515, 26686574, 28159594, 28918123]; casticin [PMID 27862857, 29098808]; catechol [PMID 23776099]; celastrol [PMID 21466843, 27374097]; celecoxib [PMID 12824303, 15197583, 15499625, 15572759, 15688368, 17201140 and 6 more]; ceric oxide [PMID 24987704]; ceritinib [PMID 35803438]; cerivastatin [PMID 15705602, 16470222]; chalcones [PMID 30576621, 32856275].
CASP9 is affected by chelator [PMID 30911355]; chelerythrine [PMID 26124276]; chenodeoxycholic acid [PMID 14976352, 19054763]; chloroquine [PMID 23151917, 23799852, 28184909, 28906492, 32060308]; chlorpyrifos [PMID 23416140, 24793810, 26435000, 30990955, 36811218]; cholesterol [PMID 35385781]; chromium atom [PMID 29115570, 31953414]; chromium(6+) [PMID 19556603]; chromone [PMID 30256521]; chrysazin [PMID 21126053]; chrysin [PMID 18331776, 25770930]; ciglitazone [PMID 21067863]; cilostazol [PMID 35920412]; cimetidine [PMID 17273750, 20127008]; ciprofloxacin [PMID 11875713, 30273099]; cisplatin [PMID 12565868, 14727531, 15496615, 16009487, 16803524, 17404015 and 48 more]; cladribine [PMID 11672427, 12948851, 15516989]; clavulone II [PMID 15920677]; clionasterol [PMID 14612938]; clofarabine [PMID 20933509]; clorgyline [PMID 35202708]; cobalt dichloride [PMID 21687937, 23145036, 23380477]; cocaine [PMID 16686379]; colistin [PMID 35378205]; coptisine [PMID 30472432].
CASP9 is affected by cordycepin [PMID 21310227, 21933677, 28987792, 35732609]; coumarin [PMID 32578917]; coumestrol [PMID 28986287]; crocidolite asbestos [PMID 12626342, 17191120, 22608188]; crocin-1 [PMID 32886819]; cucurbitacin E [PMID 27106530]; cucurbitacin I [PMID 24858077]; curcumin [PMID 14555224, 16023083, 16101141, 17148446, 17277231, 17671742 and 10 more]; cycloheximide [PMID 12925536, 18222423]; cyclophosphamide [PMID 17898787]; cyclosporin A [PMID 15548389, 16443926, 24244623, 26884717, 27544635, 29567065]; cylindrospermopsin [PMID 23726867]; cypermethrin [PMID 21316461, 22528246, 27704156, 29945211]; cytochalasin B [PMID 27640744]; dactolisib [PMID 23151917]; dantrolene [PMID 23022152]; daunorubicin [PMID 27780733, 34963561]; delphinidin [PMID 25954945, 30125548, 33955636]; deltamethrin [PMID 21555338, 27553674]; demethoxycurcumin [PMID 33582110, 34291863]; demethoxyfumitremorgin C [PMID 28359723]; deoxycholic acid [PMID 17644113, 19054763, 21362092]; deoxynivalenol [PMID 22269384, 30668976, 34673182, 35314294]; desferrioxamine B [PMID 12540492, 14766669]; dexamethasone [PMID 11399061, 11734450, 15574755, 15576458, 16445836, 30506661].
CASP9 is affected by dexmedetomidine [PMID 18724006]; diallyl disulfide [PMID 14522920, 17647244, 30677442]; diallyl trisulfide [PMID 20055834, 22578287, 22595511, 28571773]; diazinon [PMID 27920530]; dibenziodolium [PMID 26282491, 33577942]; dibenzoylmethane; diclofenac [PMID 14609740, 16388830, 25014874, 27313093, 29027214]; dieckol [PMID 31291034, 36683349]; diepoxybutane [PMID 14998682, 29792945]; diethyl maleate [PMID 11875189]; digitoxin [PMID 22037315]; dihydroceramide [PMID 17586710]; dihydromyricetin [PMID 27539140]; dihydrosanguinarine [PMID 19346183]; dimethylarsinous acid [PMID 30262279]; dioscin [PMID 29990575, 33359023]; diosgenin [PMID 35149085]; dioxygen [PMID 15583868, 24860939]; disodium selenite [PMID 16705456, 28161410]; disulfiram [PMID 24690739]; djalonensone [PMID 22001388]; docosahexaenoic acid [PMID 19015929]; donepezil hydrochloride [PMID 20522977]; dorsomorphin [PMID 31900833]; doxorubicin [PMID 11779855, 15555623, 15557793, 15576332, 15799720, 15868924 and 62 more].
CASP9 is affected by drimenol [PMID 30935903]; ebselen [PMID 23649643]; edaravone [PMID 25684395]; ellagic acid [PMID 23554011]; ellipticine [PMID 16027529, 21843585]; embelin [PMID 28722333]; epichlorohydrin [PMID 29792945]; equol [PMID 18973749]; eriocitrin [PMID 34724282]; esculetin [PMID 24995577, 26388407, 31313495]; etacrynic acid [PMID 23082001]; ethanol [PMID 25859307, 29085585, 35149083]; etodolac [PMID 16046235, 16104877]; etoposide [PMID 12925536, 15215046, 16364925, 17935137, 18056177, 18676776 and 3 more]; eugenol [PMID 25455450, 30518369]; farrerol [PMID 35833306]; fenbendazole [PMID 35569513]; fenhexamid [PMID 33484789]; fenpyroximate [PMID 36933581]; ferric oxide [PMID 33554279]; ferrosoferric oxide [PMID 30098274]; fipronil [PMID 22421270]; fisetin [PMID 21216935, 28181380]; flavanone [PMID 22056764]; flavones [PMID 20674374].
CASP9 is affected by flavonols [PMID 28235426]; folic acid [PMID 27113042, 30581319]; formaldehyde [PMID 20347000]; formononetin [PMID 23867903]; fraxetin [PMID 15996779]; fulvestrant [PMID 31945389, 33484789]; gallic acid [PMID 27060209]; gamma-tocopherol [PMID 15596715]; garcinol [PMID 16052481]; gardenin B [PMID 27423764]; gedunin [PMID 21381696]; geldanamycin [PMID 16311509]; gemcitabine [PMID 12479703, 15476743, 15726400, 17159604, 20699664, 26050647]; geneticin [PMID 15241557]; genistein [PMID 19497411, 19959636, 20219070, 24299158, 24884420]; geraniol [PMID 30506710]; gingerol [PMID 18030663, 19481070, 28249781]; ginsenoside Rg1 [PMID 34783124]; glabridin [PMID 29663662]; glucoside [PMID 33422634]; glutathione [PMID 12140745, 18594523]; glycochenodeoxycholic acid [PMID 15767249, 16322111]; glycyrrhizinic acid [PMID 35844403]; gold molecular entity [PMID 20209498]; gossypin [PMID 30536456].
CASP9 is affected by gossypol [PMID 18840529]; graphite [PMID 25446327]; griseofulvin [PMID 23329179]; guggulsterone [PMID 17475222]; harman [PMID 35985368]; hexadecanoic acid [PMID 32369900]; homocysteine [PMID 31885769]; homoeriodictyol [PMID 29902531]; hydrazone [PMID 22056764]; hydrogen chloride [PMID 15046208]; hydrogen peroxide [PMID 12626342, 14505808, 14753751, 15876423, 16647178, 20361964 and 17 more]; hydroquinone [PMID 15452088, 15777082, 15816534, 20946948, 22302391, 23288922 and 4 more]; icariside II [PMID 19289254, 22687635]; ifosfamide; imatinib methanesulfonate [PMID 29552859]; indocyanine green [PMID 23675521]; indole-3-methanol [PMID 16082211, 20335513]; indometacin [PMID 11005569, 15804060, 15812552, 16184425, 17341418, 19220725 and 2 more]; iohexol [PMID 29705293]; iopamidol [PMID 29705293]; irinotecan [PMID 18182997, 22898888]; isatin [PMID 17327230]; isoliquiritigenin [PMID 16158945, 23747687, 25094029]; isoniazide [PMID 20433247, 31332904]; isorhamnetin [PMID 22992727].
CASP9 is affected by kaempferol [PMID 18331776, 20594614]; kahweol [PMID 31306736]; ketamine [PMID 19001360]; lapatinib [PMID 29387217, 37788138]; lead(0) [PMID 29115570, 30738203]; lead(II) chloride [PMID 24419708]; leflunomide [PMID 28988120]; leuprolide [PMID 15965100]; licoricidin [PMID 37013980]; lidocaine [PMID 20194319]; limonin [PMID 31702096]; linalool [PMID 26703569, 28567457]; lipopolysaccharide [PMID 20848084, 21844306, 23170834, 25557508, 30084861, 30261164 and 4 more]; lithium chloride [PMID 28343033, 28886972]; lithocholic acid [PMID 19054763]; lonafarnib [PMID 16118318]; lonidamine [PMID 20605902, 21889928]; loratadine [PMID 20570632]; lovastatin [PMID 12933658, 15180944, 15705602]; lupeol [PMID 30506710]; luteolin [PMID 18331776, 19397994, 21601631, 27474067, 27489195, 29115570]; luteolin 7-O-beta-D-glucoside [PMID 34165247]; magnesium oxide [PMID 27920530]; malathion [PMID 30769050, 35274200]; mancozeb [PMID 22824503].
CASP9 is affected by maneb [PMID 22824503]; manganese(II) chloride; mangiferin [PMID 37455591]; masoprocol [PMID 15034932]; mechlorethamine [PMID 16738803, 22285227, 23649643]; melamine [PMID 22915474]; melatonin [PMID 19012662, 19552762, 20130848, 21431366, 30404999]; melittin [PMID 21456063, 29387245]; meloxicam [PMID 35920412]; melphalan [PMID 22285227]; memantine [PMID 29226720]; menadione [PMID 16310883, 19082730, 25005833, 29141199]; methamphetamine [PMID 27323860]; methotrexate [PMID 21678067, 24449571, 29027214]; methoxsalen [PMID 22796345]; methoxyacetic acid [PMID 26006246]; methyl 4alpha-methylergost-8,24(28)-diene-3,11-dion-26-oate [PMID 20557081]; methylglyoxal [PMID 26577515, 31254498, 33930484]; methylisothiazolinone [PMID 29110394]; methylmercury compound [PMID 31400064, 35396826]; metoprolol [PMID 19106745]; mevalonic acid [PMID 20045437]; microcystin-LR [PMID 33977345, 35905885]; mifepristone [PMID 22736252]; mitomycin C [PMID 10960761, 12181741, 16186332, 17094455, 17530733, 29458164].
CASP9 is affected by mitoxantrone [PMID 12948851]; molybdenum atom [PMID 26391003]; mono(2-ethylhexyl) phthalate [PMID 24706461]; morphine [PMID 19292871]; morusin [PMID 33035517]; myo-inositol hexakisphosphate [PMID 12540492, 14766669]; myricetin [PMID 15748703, 29698783]; myristicin [PMID 29174417]; naphthalene [PMID 21732540]; naringin [PMID 22847135]; navitoclax [PMID 21562047, 28947240]; nefazodone [PMID 27288927]; neoxanthin [PMID 17186379]; nevadensin [PMID 34635930]; nickel atom [PMID 20577783, 23638002, 29115570, 31953414, 36073959]; nickel dichloride [PMID 21843586, 23566959, 28552779]; nickel ferrite [PMID 21382431, 25966046]; nickel sulfate [PMID 28296042, 34612572]; niclosamide [PMID 26116531, 26703449, 30258081, 36318118]; nicotinamide [PMID 26712469]; nilotinib [PMID 26549707]; nimesulide [PMID 19360361, 21745461]; nimustine [PMID 26418950]; nitric oxide [PMID 15126337]; nitrogen oxide [PMID 16041517].
CASP9 is affected by nitroprusside [PMID 22178905, 22543296]; nobiletin [PMID 33058988]; nocodazole [PMID 28412508]; ochratoxin A [PMID 15056805, 17316727, 19367635, 19562491, 20549612, 24755393 and 1 more]; okadaic acid [PMID 19084044, 23288922, 26732598, 31926150]; olaparib [PMID 25531448, 35396826]; oleamide [PMID 23747833]; oleanolic acid [PMID 22678527, 26612655, 33465424]; oleic acid [PMID 32369900]; omacetaxine mepesuccinate [PMID 23980369, 31726078]; organometallic compound [PMID 17210701, 18760261, 21437708, 26391003]; organotin compound [PMID 32525019]; osthole [PMID 29319219, 31870840]; ouabain [PMID 31436044]; oxidopamine [PMID 19780897, 19781563, 21846476, 32167238]; oxybuprocaine [PMID 27590991]; ozone [PMID 35936665]; paclitaxel [PMID 14726646, 14749477, 15753396, 15907983, 16168113, 16170024 and 8 more]; pamidronate [PMID 16298452]; panobinostat [PMID 22923501]; paracetamol [PMID 12005112]; paraquat [PMID 17064354, 18253895, 18836921, 22043816, 22736252, 24912633 and 8 more]; patulin [PMID 33577942]; pentachlorophenol [PMID 30590774]; pentetic acid [PMID 17169355].
CASP9 is affected by pepstatin A [PMID 31226464, 34523043]; perfluorooctane-1-sulfonic acid [PMID 19468714, 21115943, 22976841, 24616003]; perfluorooctanoic acid [PMID 19468714, 34765786, 35123991]; phenanthridone [PMID 29416738]; phenethyl isothiocyanate [PMID 16054126]; phenol [PMID 23776099]; phenylephrine [PMID 31605733]; phloretin [PMID 34896434]; phloroglucinol [PMID 22796323]; phorbol 13-acetate 12-myristate [PMID 17309078, 24073338, 25446327]; phosphatidylcholine(1+) [PMID 21695227]; phytosphingosine [PMID 17237268, 37956922]; pinostrobin [PMID 37208425]; piperine [PMID 28341137]; platycodin D [PMID 20412017, 23236765, 24048756, 29552859]; plumbagin [PMID 36336213]; podophyllotoxin [PMID 21916509, 33722735]; poly(I:C) [PMID 21418039]; poly(amido amine) [PMID 19643170]; poly(methyl methacrylate) macromolecule [PMID 34245821]; polyphenol [PMID 24021570, 26800624]; potassium dichromate [PMID 32569804]; prazosin [PMID 26449523]; procyanidin B2 [PMID 21505870]; prodigiosin [PMID 15746575, 19133282, 31077745].
CASP9 is affected by progesterone [PMID 23482746]; propofol [PMID 28804952]; propranolol [PMID 19106745, 35738838]; propylparaben [PMID 24481588]; prostaglandin E2 [PMID 25094029]; pterostilbene [PMID 20152895, 25341683, 33930484]; pyrethrins [PMID 27939866]; pyrimethamine [PMID 18593930]; pyrovalerone [PMID 28578026]; pyrroles [PMID 30543781]; pyrrolidine dithiocarbamate [PMID 12198114]; pyrroloquinoline quinone [PMID 31226464]; quercetin [PMID 15583868, 15876423, 16158945, 17234771, 18331776, 18377872 and 36 more]; quercetin 4'-O-beta-D-glucopyranoside [PMID 34116102]; quinacrine [PMID 28867437]; reactive oxygen species [PMID 19464277, 23660334, 26884717]; rigosertib [PMID 19198627]; romidepsin [PMID 18223231]; ropinirole [PMID 18242171]; rotenone [PMID 16917840, 18242171, 19539006, 19723537, 20594614, 21216964 and 2 more]; rottlerin [PMID 22902833]; rubimaillin [PMID 19716835]; rubitecan [PMID 21695227]; ruthenium atom [PMID 17210701, 34896434]; ruthenium molecular entity [PMID 17210701, 21437708].
CASP9 is affected by rutin [PMID 29962303]; safrole [PMID 21591240]; sanguinarine [PMID 19135517, 19346183, 22215411]; saponin [PMID 12856725, 28088315, 29274434]; sappanchalcone [PMID 21963806, 32590072]; saquinavir [PMID 19147209]; sarpogrelate [PMID 34560070, 35202708]; selenocystine [PMID 35863474]; selenomethylselenocysteine [PMID 25321483]; seliciclib [PMID 16140939]; senecionine [PMID 29458164]; sepantronium [PMID 31837377]; sertraline [PMID 24194395]; sesquiterpene [PMID 18070620]; sildenafil citrate [PMID 20884855]; silibinin [PMID 16777994]; silicon dioxide [PMID 21766316, 26865670]; silver molecular entity [PMID 21182908, 29306025, 35385781, 36073799]; simvastatin [PMID 12438947, 12962723, 15705602, 16470222, 19253821, 20045437 and 1 more]; sirolimus [PMID 15753396, 15767555, 17121904, 18058806, 19373661, 20138251 and 1 more]; sirtinol [PMID 20697895]; sodium arsenite [PMID 19082730, 20006689, 20830294, 23219847, 23681673, 23906897 and 11 more]; sodium benzoate [PMID 12540492]; sodium cyanate [PMID 28400100]; sodium dichromate [PMID 18544562, 19556603, 20298709, 28624442].
CASP9 is affected by sodium disulfite [PMID 33957602]; sodium fluoride [PMID 21708216]; solasodine [PMID 37121296]; sorafenib [PMID 16109713, 16985072, 17909059, 18200035, 20054642, 20071162 and 3 more]; staurosporine [PMID 14642398, 16007152, 19352495, 20338155, 26124276, 29458164 and 3 more]; stilbenoid [PMID 22293408, 23059970, 25980588]; sulfasalazine [PMID 16322111, 19859796]; sulforaphane [PMID 19780897, 26833863, 27878984, 29792947, 31838189]; sulindac [PMID 15713900, 18281123]; sulindac sulfide [PMID 12203115, 12414664]; surfactin peptide [PMID 19954742, 34850538]; syringic acid [PMID 33759321, 34523043]; tacrolimus hydrate [PMID 15548389]; talmapimod [PMID 16617327]; tamibarotene [PMID 15498508]; tamoxifen [PMID 14990993, 17767197, 18790785, 32530119]; tanespimycin [PMID 17121904]; tangeretin [PMID 33058988]; tapentadol [PMID 27317026]; taurodeoxycholic acid [PMID 12773247]; temozolomide [PMID 24126416, 26418950]; tert-butyl hydroperoxide [PMID 15877105, 17003459, 27050144]; testosterone [PMID 18030663]; tetrachloromethane [PMID 35202708]; tetramethylpyrazine [PMID 26404762].
CASP9 is affected by thalidomide [PMID 15067094]; thapsigargin [PMID 16018998, 16388830, 20130848, 25341683]; thimerosal [PMID 12140745, 15869795, 16273274, 23145070]; thiosemicarbazone [PMID 20931265]; thymidine [PMID 11570579]; thymoquinone [PMID 29981725, 31298468, 31433961, 34627931]; titanium dioxide [PMID 20362650, 20381595, 20541599, 30098274, 30126039, 30738203]; toosendanin [PMID 34742683]; trametinib [PMID 33035574]; tranexamic acid [PMID 19539006]; triamcinolone [PMID 11734450]; triazoles [PMID 32217108]; trichostatin A [PMID 12556448, 16010430, 16904634, 21345073, 28542535]; triclosan [PMID 30510588]; trifluridine [PMID 19816940]; trimethylenediamine [PMID 17327230]; troglitazone [PMID 14508522, 20540935]; trovafloxacin [PMID 24097668]; tunicamycin [PMID 14747384, 16388830, 17553788, 22378314, 27748814]; urethane [PMID 12400877, 28818685]; uridine [PMID 27374097]; ursodeoxycholic acid [PMID 22178905]; valproic acid [PMID 17292431, 17963808, 22814014, 25815518, 25979313, 29154799 and 1 more]; vanadium molecular entity [PMID 26391003]; vanadyl sulfate [PMID 30407648].
CASP9 is affected by vandetanib [PMID 23799852]; venetoclax [PMID 31837377]; vorinostat [PMID 12893773, 15173093, 15897598, 18005386, 18025281, 18641367 and 2 more]; wortmannin [PMID 17935137, 20104024]; xanthohumol [PMID 15995977, 26297991, 35229981, 35259468]; ytterbium [PMID 19632212]; zearalenone [PMID 30668976, 34537261]; zebularine [PMID 23320119]; zinc oxide [PMID 25680694, 27544635]; zinc protoporphyrin [PMID 27375190]; zinc pyrithione [PMID 20151177]; zinc sulfate [PMID 29408668]; ziram [PMID 22159898]; zoledronic acid [PMID 12799645, 19036117, 35587103].
CASP9 is in a complex with APAF1 [PMID 10692394, 11406413, 14681455, 14744432, 16200196, 17377525 and 2 more]; CYCS [PMID 10692394, 11406413, 14681455, 14744432, 16200196, 17377525 and 2 more]; RORA; XIAP.